Relations of Homo sapiens CRYZL2P in Comparative Toxicogenomics Database, through Pathway Commons

CRYZL2P is affected by N,N-diethyl-m-toluamide [PMID 28991164]; aristolochic acid A [PMID 33212167]; fipronil [PMID 28991164]; paracetamol [PMID 26690555]; sodium arsenite [PMID 34032870].